Koduru2022 - Lactobacillus casei subsp. casei ATCC 393 (BioModels MODEL2210190001): Biomass synthesis
Organism: Lacticaseibacillus casei
3 reactions.

reaction | equation | compartment | EC | gene rule | PMID
PROTS: protein synthesis_LCA belonging to biomass version 6.0 | 0.08302 L-Alanyl-tRNA(Ala) + 0.04492 L-Arginyl-tRNA(Arg) + 0.03743 L-Asparaginyl-tRNA(Asn) + 0.07767 L-Aspartyl-tRNA(Asp) + 0.306 ATP + 0.00177 L-Cysteinyl-tRNA(Cys) + 0.03544 L-Glutaminyl-tRNA(Gln) + 0.07248 L-Glutamyl-tRNA(Glu) + 0.08391 Glycyl-tRNA(Gly) + 2 GTP + 2.306 H2O + 0.02262 L-Histidyl-tRNA(His) + 0.06767 L-Isoleucyl-tRNA(Ile) + 0.08005 L-Leucyl-tRNA(Leu) + 0.06348 L-Lysine-tRNA (Lys) + 0.02793 L-Methionyl-tRNA (Met) + 0.03372 L-Phenylalanyl-tRNA(Phe) + 0.04396 L-Prolyl-tRNA(Pro) + 0.04097 L-Seryl-tRNA(Ser) + 0.06247 L-Threonyl-tRNA(Thr) + 0.00462 L-Tryptophanyl-tRNA(Trp) + 0.03209 L-Tyrosyl-tRNA(Tyr) + 0.08378 L-Valyl-tRNA(Val) -> PROT_LCA + 0.306 ADP + 2 GDP + 2.306 H+ + 2.306 Phosphate + 0.08302 tRNA(Ala) + 0.04492 tRNA(Arg) + 0.03743 tRNA(Asn) + 0.07767 tRNA(Asp) + 0.00177 tRNA(Cys) + 0.10792 tRNA (Glu) + 0.08391 tRNA(Gly) + 0.02262 tRNA(His) + 0.06767 tRNA(Ile) + 0.08005 tRNA(Leu) + 0.06348 tRNA(Lys) + 0.02793 tRNA(Met) + 0.03372 tRNA(Phe) + 0.04396 tRNA(Pro) + 0.04097 tRNA(Ser) + 0.06247 tRNA(Thr) + 0.00462 tRNA(Trp) + 0.03209 tRNA(Tyr) + 0.08378 tRNA(Val) | cytoplasm | - | - | -
DNAS: DNA synthesis,  LPL specific | 1.37 ATP + 0.2685 dATP + 0.2315 dCTP + 0.2315 dGTP + 0.2685 dTTP + 1.37 H2O -> DNA_LCA + 1.37 ADP + 1.37 H+ + 1.37 Phosphate + Diphosphate | cytoplasm | - | - | -
RNAS: RNA synthesis, L.plantarum specific | 0.66 ATP + 0.2 CTP + 0.32 GTP + 0.4 H2O + 0.22 UTP -> RNA_LCA + 0.4 ADP + 0.4 H+ + 0.4 Phosphate + Diphosphate | cytoplasm | - | - | -